L-arginine biosynthetic process (from L-citrulline) and nitric oxide biosynthesis (Dmel)
GO-CAM causal activity model. Organism: Drosophila melanogaster.

Activities:
1. argininosuccinate synthase activity, enabled by Ass [GO_REF:0000024]
   L-aspartate(1-) + L-citrulline zwitterion => (N(omega)-L-arginino)succinate(1-) [GO_REF:0000024]
   occurs in: cytosol [GO_REF:0000024]
   part of: L-arginine biosynthetic process [GO_REF:0000024]

2. argininosuccinate lyase activity, enabled by Argl [GO_REF:0000024]
   (N(omega)-L-arginino)succinate(1-) => fumarate(2-) + L-argininium(1+) [GO_REF:0000024]
   occurs in: cytosol
   part of: L-arginine biosynthetic process [GO_REF:0000024]

3. nitric-oxide synthase activity, enabled by Nos [PMID 7568075]
   L-argininium(1+) => L-citrulline zwitterion + nitric oxide [PMID 7568075]
   occurs in: cytosol [GO_REF:0000033]
   part of: nitric oxide biosynthetic process [PMID 35663981]

Gene products: Argl, Ass, Nos